MNXR129885: beta-glucosidase

Reaction: 4-Nitrophenyl-beta-cellobioside + H2O = 4-nitrophenol + beta-cellobiose
Not balanced or not checked.
Compounds:
- 4-Nitrophenyl-beta-cellobioside (MNXM166458; sabiorkM:25739)
- H2O (WATER; mnx:WATER), H2O, charge 0, SMILES [H]O[H]
- 4-nitrophenol (MNXM526; chebi:57917), C6H4NO3, charge -1, SMILES O=[N+]([O-])C1=CC=C([O-])C=C1
- beta-cellobiose (MNXM726890; chebi:36217), C12H22O11, charge 0, SMILES OC[C@H]1O[C@@H](O[C@H]2[C@H](O)[C@@H](O)[C@H](O)O[C@@H]2CO)[C@H](O)[C@@H](O)[C@@H]1O
EC numbers: 3.2.1.21 (beta-glucosidase); 3.2.1.4 (cellulase); 3.2.1.8 (endo-1,4-beta-xylanase); 3.2.1.91 (cellulose 1,4-beta-cellobiosidase (non-reducing end))

The same reaction in each source database:
- SABIO-RK 10619: H2O + 4-Nitrophenyl-beta-cellobioside = beta-Cellobiose + p-Nitrophenol
